(9S,13S,15Z)-12-Oxophyto-10,15-dienoate <=> iso-12-OPDA
KEGG reaction R13646

Equation:
(9S,13S,15Z)-12-Oxophyto-10,15-dienoate <=> iso-12-OPDA
